Relations of Homo sapiens ENPP5 in Comparative Toxicogenomics Database, through Pathway Commons
Gene-to-gene relations here were derived automatically, often by joining two papers through a shared chemical. They need not mean that one gene acts on the other.

ENPP5 has its expression controlled by NOG [PMID 27188386]; PIK3CA [PMID 20453058].
ENPP5 is affected by 17beta-estradiol [PMID 23019147, 32145629]; aflatoxin M1 [PMID 30928695]; all-trans-retinoic acid [PMID 23830798]; benzo[a]pyrene [PMID 27901495]; biochanin A [PMID 12111696]; cadmium atom [PMID 35301059]; cocaine [PMID 15009677]; cyclosporin A [PMID 19770486, 27989131]; dorsomorphin [PMID 27188386]; entinostat [PMID 27188386]; fulvestrant [PMID 31601247]; methylmercury chloride [PMID 28001369]; nickel atom [PMID 23195993, 24768652, 25583101]; phenylmercury acetate [PMID 26272509, 27188386]; sodium arsenite [PMID 28589171, 29361514, 34032870]; thimerosal [PMID 27188386]; trichostatin A [PMID 24935251]; valproic acid [PMID 23179753, 24935251, 27188386, 28001369, 29154799]; vorinostat [PMID 27188386].